4 reactions in ModelSEED biochemistry, ordered through shared intermediates.

1. rxn21367 | melatonin deacetylase | H2O + Melatonin <=> Acetate + 5-MeOT | dG'0 -1.9 +/- 0.5 kcal/mol (eQuilibrator)
2. rxn21368 | 5-methoxytryptamine oxidase | H2O + O2 + 5-MeOT => NH3 + H2O2 + 5-methoxyindoleacetaldehyde | EC 1.4.3.4
3. rxn21369 | 5-methoxyindoleacetaldehyde dehydrogenase | H2O + Acceptor + 5-methoxyindoleacetaldehyde <=> 5-Methoxyindoleacetate + Donor-H2
4. rxn21370 | 5-methoxyindoleacetaldehyde reductase | 5-methoxyindoleacetaldehyde + Donor-H2 <=> Acceptor + 1H-indole-3-ethanol, 5-methoxy-

These steps belong to the MetaCyc pathway melatonin degradation II.
Classes: Melatonin Degradation; Hormone Degradation; Degradation/Utilization/Assimilation
Contained in: superpathway of melatonin degradation